2-furan-2-yl-7-3-(4-(4-(4-methylpiperazine-1-sulfonyl)phenylethyl)-7H-pyrazolo(4,3-e)(1,2,4)triazolo-(1,5-c)pyrimdin-5-ylamine)
organism not stated, Comparative Toxicogenomics Database, MeSH C492656

Interactions in context:
- 2-furan-2-yl-7-3-(4-(4-(4-methylpiperazine-1-sulfonyl)phenylethyl)-7H-pyrazolo(4,3-e)(1,2,4)triazolo-(1,5-c)pyrimdin-5-ylamine) binds to and results in decreased activity of ADORA2A protein (PMID 16780890)
